Organism: Jannaschia sp. CCS1
Source: RegPrecise 3
Regulator type: Transcription factor
Regulation mode: repressor
Size: 1 genes in 1 operons
Method: comparative genomics reconstruction; positions are relative to the first gene's start codon

Regulated operons:
Operon nrdJ
  Site: CTACCACATATAGGGT at -231 (score 4.6)
  nrdJ (Jann_2472): Ribonucleotide reductase of class II (coenzyme B12-dependent) (EC 1.17.4.1)

Regulon: NrdR regulon
Biological process: Deoxyribonucleotide biosynthesis
Effector: Deoxyribonucleotides
Regulator family: NrdR
Regulator locus tag: Jann_3422
Regulog: NrdR - Rhodobacterales
